Molybdopterin biosynthesis in Escherichia coli O81 (strain ED1a)

Class: Cofactor biosynthesis

Member: GTP 3',8-cyclase, gene moaA (ECED1_0746), UniProt B7MQN5, EC 4.1.99.22
  GTP + AH2 + S-adenosyl-L-methionine = (8S)-3',8-cyclo-7,8-dihydroguanosine 5'-triphosphate + 5'-deoxyadenosine + L-methionine + A + H(+) [RHEA:49576]
  Cofactors: [4Fe-4S] cluster
  Function: Catalyzes the cyclization of GTP to (8S)-3',8-cyclo-7,8-dihydroguanosine 5'-triphosphate.
  Evidence for the pathway: by sequence model
Member: Cyclic pyranopterin monophosphate synthase, gene moaC (ECED1_0748), UniProt B7MQN7, EC 4.6.1.17
  (8S)-3',8-cyclo-7,8-dihydroguanosine 5'-triphosphate = cyclic pyranopterin phosphate + diphosphate [RHEA:49580]
  Function: Catalyzes the conversion of (8S)-3',8-cyclo-7,8-dihydroguanosine 5'-triphosphate to cyclic pyranopterin monophosphate (cPMP).
  Evidence for the pathway: by sequence model
